Pathway figure: Endothelin‐1 dependent expression of GAG genes involves NOX and p38 mediated Smad linker region phosphorylation
Paper: Endothelin‐1 dependent expression of GAG genes involves NOX and p38 mediated Smad linker region phosphorylation. Hossein Babaahmadi‐Rezaei, et al. Clin Exp Pharmacol Physiol. 2022 Jul;49(7):710-718. PMC9322435, F7
Candidate Homo sapiens genes, from OCR of the figure and alias matching: EDN1, TGFBR1, TGFBR2, TGFBR3, CRK, MAPK14, MAPK1, AIMP2, GRAP2, AHSA1, POLDIP2, MAPK11, MAPK12, MAPK13, CHSY1, CHST11

Caption: Schematic diagram illustrating the proposed ET‐1 signalling pathway involving NOX and phospho‐p38 intermediates and Smad linker region to stimulate ChSy‐1 and C4ST‐1 mRNA expression. ET‐1‐mediated phosphorylation of Smad2 linker region in human VSMCs is mediated by transactivation of TβR1. Stimulation of Smad2 linker region phosphorylation through NOX/ p38 MAP kinase leading to ChSy‐1 and C4ST‐1 mRNA expression
